fxr1.L proteins co-localize with amyloid structure in amphibian brain
GO-CAM causal activity model. Organism: Xenopus laevis.

Other statements:
- fxr1.L (located in brain (part of neuronal cell body)) [PMID 35887344]

Gene products: fxr1.L